MNXR116721: reaction in the MetaNetX namespace

Reaction: N5-formyl-N5-hydroxy-L-ornithine (MNXM12420) + a tetrahydrofolate (MNXM13027) = N(5)-hydroxy-L-ornithine (MNXM6354) + an N10-formyltetrahydrofolate (MNXM8615)
Not balanced or not checked.
Compounds:
- N5-formyl-N5-hydroxy-L-ornithine (MNXM12420; metacycM:CPD-12097), C6H12N2O4, charge 0, SMILES [NH3+][C@@H](CCCN(O)C=O)C(=O)[O-]
- a tetrahydrofolate (MNXM13027; metacycM:THF-GLU-N), C19H21N7O5*, charge -1, SMILES [*]C(=O)CC[C@H](NC(=O)C1=CC=C(NC[C@H]2CNC3=C(N2)C(=O)NC(N)=N3)C=C1)C(=O)[O-]
- N(5)-hydroxy-L-ornithine (MNXM6354; chebi:78275), C5H12N2O3, charge 0, SMILES [NH3+][C@@H](CCCNO)C(=O)[O-]
- an N10-formyltetrahydrofolate (MNXM8615; metacycM:FORMYL-THF-GLU-N), C20H21N7O6*, charge -1, SMILES [*]C(=O)CC[C@H](NC(=O)C1=CC=C(N(C=O)C[C@H]2CNC3=C(N2)C(=O)NC(N)=N3)C=C1)C(=O)[O-]

The same reaction in each source database:
- MetaCyc RXN-11127: N5-hydroxy-L-ornithine + an N10-formyltetrahydrofolate => N5-formyl-N5-hydroxy-L-ornithine + a tetrahydrofolate
- ModelSEED rxn48439: N5-hydroxy-L-ornithine + FORMYL-THF-GLU-N = N5-formyl-N5-hydroxy-L-ornithine + THF-GLU-N
